MNXR142822: Dolichyl-phosphate D-mannosyltransferase (uterus)

Reaction: 10 GDP + Dolichyl phosphate D-mannose = 10 GDP-alpha-D-mannose + Dolichol phosphate, human uterine homolog
Not balanced or not checked.

The same reaction in each source database:
- BiGG DOLPMT_U (Dolichyl-phosphate D-mannosyltransferase (uterus)): GDP C10H12N5O11P2 + 0.1 Dolichyl phosphate D-mannose, human uterine homolog = GDP-D-mannose + 0.1 Dolichol phosphate, human uterine homolog
